Putative triterpenoid saponins biosynthesis pathway in A
Transcriptome Analysis to Identify the Putative Biosynthesis and Transport Genes Associated with the Medicinal Components of Achyranthes bidentata Bl. Jinting Li, et al. Front Plant Sci. 2016;7:1860. PMC5149546, F7

Putative triterpenoid saponins biosynthesis pathway in A. bidentata. Genes in red and blue mean up- and down-regulated in the roots as compared with leaves. Numbers in brackets represent numbers of unigenes in A. bidentata. AACT, acetyl-CoA acetyltransferase; HMGS, HMG-CoA synthase; HMGR, HMG-CoA reductase; MK, mevalonate kinase; PMK, phosphomevalonate kinase; MDD, mevalonate-5-diphosphate decarboxylase; DXS, 1-deoxy- D-xylulose 5-phosphate synthase; DXR, 1-deoxy-D-xylulose 5-phosphate reductoisomerase; CMS, 2-C- methyl-D-erythritol 4-phosphate cytidylyltransferase; CMK, 4-(cytidine 50- diphospho)-2-C-methyl-D-erythritol kinase; MCS, 2-C-methyl-D-erythritol-2,4- cyclodiphosphate synthase; HDS, 4-hydroxy-3-methylbut-2-en-1-yl diphosphate synthase; HDR, 4-hydroxy-3-methylbut-2-enyl diphosphate reductase; IDI, isopentenyl diphosphate isomerase; GPPS, geranyl diphosphate synthase; FPS, farnesyl diphosphatesynthase; GGPPS, geranylgeranyl diphosphate synthase; SS, squalene synthase; SE, squalene epoxidase; DDS, dammarenediol synthase; β-AS, beta-amyrin synthase; CAS, cycloartenol synthase; LS, lanosterol synthase; LUS, lupeol synthesis; P450, cytochrome P450; GT, glycosyltransferase; UGT, UDP-glycosyltransferase.

Possible Homo sapiens genes, matched automatically to the figure's text: MDD1, IDI1, KLHL27
